A KEGG ortholog group

This ortholog is breast carcinoma-amplified sequence 4.
KEGG ortholog K24551
Symbol: BCAS4

Genes in model organisms:
Homo sapiens (human): BCAS4
